Organism: Myxococcus xanthus

Sub-pathway: protein N(6)-(lipoyl)lysine from octanoyl-[acyl-carrier-protein]
Step 1 of 2: Octanoyltransferase, gene lipB, UniProt Q9X6X4, EC 2.3.1.181
  octanoyl-[ACP] + L-lysyl-[protein] = N(6)-octanoyl-L-lysyl-[protein] + holo-[ACP] + H(+) [RHEA:17665]
  Location: Cytoplasm
  Function: Catalyzes the transfer of endogenously produced octanoic acid from octanoyl-acyl-carrier-protein onto the lipoyl domains of lipoate-dependent enzymes. Lipoyl-ACP can also act as a substrate although octanoyl-ACP is likely to be the physiological substrate (By similarity).

Pathway: protein lipoylation via endogenous pathway (protein modification) in Myxococcus xanthus.
